diaminobutyryl-citryl-ethanolamine (cpd23478) in ModelSEED biochemistry

formula C12H21N3O8, charge 0, mass 335.0; SMILES [NH3+]CCOC(=O)CC(O)(CC(=O)NCCC([NH3+])C(=O)[O-])C(=O)[O-]; InChIKey LSPLPRKUZOPVTF-UHFFFAOYSA-N

MetaCyc CPD-12578

Formed in:
- ATP + L-2,4-Diaminobutyrate + O-citryl-ethanolamine <=> PPi + AMP + H+ + diaminobutyryl-citryl-ethanolamine (rxn21988)
Consumed in:
- ATP + 2-Oxoglutarate + diaminobutyryl-citryl-ethanolamine <=> PPi + AMP + H+ + alpha-ketoglutaryl-diaminobutyryl-citryl-ethanolamine (rxn21989)
- ATP + 2-Oxoglutarate + diaminobutyryl-citryl-ethanolamine <=> PPi + AMP + H+ + diaminobutyryl-citryl-ethanolamino-alpha-ketoglutarate (rxn21990)